Automatic matches of the figure's words to Homo sapiens gene names (unchecked): TLR4, TTL, TLR9

Caption: The interaction between gut microbiota and the liver. LPS enters the liver through the portal vein, activates TLR4 and TLR9, and subsequently activates the NF-κB pathway, generating the inflammasome nucleotide-binding domain, thereby causing liver inflammation. Free fatty acids enter liver cells through fat deposition, and fatty liver formation occurs due to fat production. Free fatty acids induce inflammation through the NF-κB pathway in response to oxidative stress. ROS: Reactive oxygen species; LPS: Lipopolysaccharide; NF-κB: Nuclear factor kappa-light-chain-enhancer of activated B cells; Nrf2: Nuclear factor erythroid 2-related factor 2; TLR4: Toll-like receptor 4; TLR9: Toll-like receptor 9
Paper: Clinical application of fecal microbiota transplantation and its influencing factors. Beibei Wang, et al. Front Microbiol. 2026 Mar 27;17(NA). PMC13066204, F5
Pathway figure: Interaction between gut microbiota and the liver
